Transcriptome Profiling of HCT-116 Colorectal Cancer Cells with RNA Sequencing Reveals Novel Targets for Polyphenol Nano Curcumin
Transcriptome Profiling of HCT-116 Colorectal Cancer Cells with RNA Sequencing Reveals Novel Targets for Polyphenol Nano Curcumin. Hewa Jalal Azeez, et al. Molecules. 2022 Jun;27(11):3470. PMC9182402, F5

Overview of the gene-pathway network (annotated network) created by cystoscope. The blue nodes represent the CRC candidate genes connected with the pathways and other nodes in the network. The orange nodes represent other pathways in connection with CRC genes. According to this network, it can be demonstrated that CDK1 is involved in all significant first-level pathways; it is associated with related genes in each of the pathways and with other most significant CRC-related genes (CCNA2, BUB1B, GADD45G, ATF3). The dominant pathway is cell cycle with padj 1.82 × 10−34.

Text mining of the figure suggests these Homo sapiens genes: FOXM1, DKK1, DNAJB1, DDIT3, JUN, ATF3, MAFA, KIF2C, BTG1, HERPUD1, STMN1, PLK1, SPC24, BDNF, CENPF, NCAPH, KIF22, CENPU, BUB1B, EGR1, TUBB, ERCC6L, AURKB, ZWINT, CENPI, SPC25, CLSPN, UBE2C, E2F2, POLD1, GADD45B, GADD45G, SELL, POLE2
